Possible Homo sapiens genes, matched automatically to the figure's text: MPO, CAT, CBS, PPARA, ATF4, FGF21, NQO1, MTOR, SIRT1
Possible Mus musculus genes, matched automatically to the figure's text: H2-S, Mpo, Cat, Cbs, Ppara, Atf4, Fgf21, Nq1, Mtor, Sirt1, 106821731

Caption: The possible antioxidant mechanisms of MR in aging and aging-related diseases. [] FGF21. MR may increase the expression of FGF21 by activating GCN2/ATF4/PPARα nutrition signaling in liver, thereby improving insulin sensitivity, promoting fat oxidation and glucose metabolism in both liver and WAT. Although FGF21 has been reported to induce the adiponectin expression and secretion in WAT, the positive benefits of glucose metabolism induced by MR may be independent of adiponectin and FGF21. Circulating FGF21 released by the liver enters the BBB, regulates AMPK/Akt and inhibits NFκB, further attenuating neuroinflammation and oxidative stress []. H2S (nanomolar to micromolar concentrations) released by the liver. MR produces more H2S by enhancing the CBS/CGL in transsulfuration pathway. On the one hand, H2S activates autophagy and inhibits oxidative stress via regulating Sirt1 and mTOR in the WAT. On the other hand, H2S increases the GSH and improves mitochondrial oxidative damage, including mtROS, DNA/protein oxidation and fatty acids peroxidizability in the brain []. Gut microbiome. MR balances the gut microbiome, especially suppresses the Desulfovibrionales, a kind of SRB, which could reduce sulfate to produce H2S (high micromolar to low millimolar concentrations). Lower H2S decreases the inflammation and oxidative stress in the gut. Moreover, gut and gut microbiome/metabolite homeostasis affects brain function, which is considered as gut-brain axis. FGF21 = fibroblast growth factor 21, WAT = white adipose tissue, BBB = blood brain barrier, CBS = cystathionine-β-synthase, CGL = cystathionine-γ-lyase, H2S = hydrogen sulfide, GSH = glutathione, mtROS = mitochondrial ROS, SRB = sulfate-reducing bacteria, CAT = catalase, SOD = superoxide dismutase, GPx = glutathione peroxidase, MPO = myeloperoxidase.
Paper: Methionine restriction - Association with redox homeostasis and implications on aging and diseases. Julia Jelleschitz, et al. Redox Biol. 2022 Nov;57:102464. PMC9508608, F3
Pathway figure: Methionine restriction - Association with redox homeostasis and implications on aging and diseases
